Pathway figure: Developing embryos (A), the SAM (B), and the root (C)
Paper: Arabidopsis Phosphoglycerate Dehydrogenase1 of the Phosphoserine Pathway Is Essential for Development and Required for Ammonium Assimilation and Tryptophan Biosynthesis. Ruben Maximilian Benstein, et al. Plant Cell. 2013 Dec;25(12):5011-5029. PMC3904002, F12
Possible Homo sapiens genes, matched automatically to the figure's text: TYRP1, GNAS, C1S, PSPH, GNAL, C1QC, PHGDH, C1QA, C1QB, C1R

Caption: Model for the Functions of the PS Pathway in Plants.The PS pathway is essential for the synthesis of Ser and its derivatives in specific cells of developing embryos (A), the SAM (B), and the root (C). Furthermore, at high CO2 levels, the PS pathway compensates for Ser biosynthesis via photorespiration and provides 2-oxoglutarate for Glu synthesis and subsequently ammonium fixation by the GS/GOGAT cycle (D).
